GPR27 Regulates Hepatocellular Carcinoma Progression via MAPK/ERK Pathway
GPR27 Regulates Hepatocellular Carcinoma Progression via MAPK/ERK Pathway. Hongxv Wang, et al. Cancer Manag Res. 2022;14:1165-1177. PMC8938170, F6

Schematic representation of GPR27 inhibits HCC cells proliferation based on this study. GPR27 regulates proliferation of HCC cells via modulation of S phase entry and the MAPK/ERK signaling pathway .

Text mining of the figure suggests these Homo sapiens genes: WARS1, GPR27, ZHX2, ARAF, BRAF, RAF1, MAP2K1, MAP2K2, HYCC1, KRAS, HRAS, NRAS, MAPK3, MAPK1
